FUT5: pathway-derived functional interactions
Reactome functional interaction network. Organism: Homo sapiens.

- FUT5 is acted on by [expression control] HNF4A.